A pathway in Arabidopsis thaliana.

How the pathway is wired (the order is not curated; it follows the arrows of the diagram):
1. Choline -> Betaine aldehyde (catalysed by Choline monooxygenase (AT4G29890))
2. Betaine aldehyde -> Glycine betaine (catalysed by Betaine aldehyde dehydrogenases)

Members (1): AT4G29890

Compounds: Betaine aldehyde, Choline, Glycine betaine

This is the pathway: Biochemical pathway of glycinebetaine
Arabidopsis thaliana pathway, WikiPathways WP5597

Biochemical pathway of glycinebetaine from choline via CMO (choline dehydrogenase) and BADH (betaine aldehyde dehydrogenase) in higher plants
Glycinebetaine Biosynthesis in Response to Osmotic Stress Depends on Jasmonate Signaling in Watermelon Suspension Cells

References:
- Xu Z et al. (2018) Glycinebetaine Biosynthesis in Response to Osmotic Stress Depends on Jasmonate Signaling in Watermelon Suspension Cells. Front Plant Sci. PMID 30369936